Translation initiation and its relevance in colorectal cancer
Translation initiation and its relevance in colorectal cancer. Emma Minnee, et al. FEBS J. 2021 Dec;288(23):6635-6651. PMC9291299, F4

The upstream regulatory pathways controlling translational reprogramming in CRC. Schematic representation of the key upstream regulatory pathways regulating translational control in CRC. mTORC1 lies at the nexus of the major signaling pathways driving translational control, and its activation can be controlled via upstream signaling pathways RAS/MAPK and PI3K/AKT. In CRC, oncogenic signaling via mutations and alterations in these pathways can promote translational reprogramming, predominantly through the altered function of mTORC1 but also via the RAS/MAPK pathway directly. Factors contributing to such hyperactivated mTORC1 signaling are mutations and alterations found in the APC gene, in genes involved in RAS/MAPK signaling, including KRAS and BRAF, and in PI3K/AKT signaling, via alterations in PTEN and PI3K. Detailed explanations and abbreviations about the function of the upstream regulatory pathways in translational control and its reprogramming in CRC are provided in the text. Created with BioRender.com.

Automatic matches of the figure's words to Homo sapiens gene names (unchecked): LRP6, LRP5, GSK3B, APC, ELF1, EIF1, EIF2A, ELF3, ELF5, EIF5, ATF4, EIF4E, ABRA, EGFR, GRB2, EIF4B, PDCD4, PTEN, PDK1, TSC1, TSC2, RHEB
